Gluconeogenesis in Shigella boydii serotype 18 (strain CDC 3083-94 / BS512)

Class: Carbohydrate biosynthesis

Member: Fructose-1,6-bisphosphatase class 1, gene fbp (SbBS512_E4852), UniProt B2TZ12, EC 3.1.3.11
  beta-D-fructose 1,6-bisphosphate + H2O = beta-D-fructose 6-phosphate + phosphate [RHEA:11064]
  Cofactors: Mg(2+)
  Location: Cytoplasm
  Evidence for the pathway: by sequence model
Member: Phosphoenolpyruvate carboxykinase (ATP), gene pckA (SbBS512_E3782), UniProt B2U3L1, EC 4.1.1.49
  oxaloacetate + ATP = phosphoenolpyruvate + ADP + CO2 [RHEA:18617]
  Cofactors: Mn(2+)
  Location: Cytoplasm
  Function: Involved in the gluconeogenesis. Catalyzes the conversion of oxaloacetate (OAA) to phosphoenolpyruvate (PEP) through direct phosphoryl transfer between the nucleoside triphosphate and OAA.
  Evidence for the pathway: by sequence model
Member: Glucose-6-phosphate isomerase, gene pgi (SbBS512_E4530), UniProt B2TX50, EC 5.3.1.9
  alpha-D-glucose 6-phosphate = beta-D-fructose 6-phosphate [RHEA:11816]
  Location: Cytoplasm
  Evidence for the pathway: by sequence model
Member: Triosephosphate isomerase, gene tpiA (SbBS512_E4399), UniProt B2TVR1, EC 5.3.1.1
  D-glyceraldehyde 3-phosphate = dihydroxyacetone phosphate [RHEA:18585]
  Location: Cytoplasm
  Evidence for the pathway: by sequence model
